Sertraline Predicted Metabolism Pathway new (PW176135)

Organism: Homo sapiens
Category: Metabolic

Description
Metabolites of Sertraline are predicted with biotransformer.

Proteins
Cytochrome P450 3A4 (CYP3A4, P08684)

Compounds and other labels in the diagram
Liver; Sertraline

References
PMID 35536252